Pathway figure: Interindividual Variability in Cytochrome P450 3A and 1A Activity Influences Sunitinib Metabolism and Bioactivation
Paper: Interindividual Variability in Cytochrome P450 3A and 1A Activity Influences Sunitinib Metabolism and Bioactivation. Elizabeth A. Burnham, et al. Chem Res Toxicol. ;35(5):792-806. PMC9131896, SF1
Possible Mus musculus genes, matched automatically to the figure's text: 3a4, gs, Gs

Caption: Proposed Metabolic Pathway of SunitinibaaAdapted from Xie et al. and Amaya et al. Abbreviations: M1 (N-desethylsunitinib), M2 (monooxygenated metabolites of sunitinib), M3 (defluorosunitinib), M4 (sunitinib−glucuronide conjugate), and M5 (quinoneimine−glutathione conjugate); GSH (reduced glutathione); P450 (cytochrome P450); and UGT (uridine diphospho-glucuronosyltransferase).
